1-(6-((3-methoxyestra-1,3,5(10)-trien-17-yl)amino)hexyl)-1H-pyrrole-2,5-dione
Mesocricetus auratus, Comparative Toxicogenomics Database, MeSH C060229

Effects on cell and tissue processes:
- 1-(6-((3-methoxyestra-1,3,5(10)-trien-17-yl)amino)hexyl)-1H-pyrrole-2,5-dione affects ATP biosynthetic process, in Pancreas, Insulin-Secreting Cells, Cell Line (PMID 29042286)
- [1-(6-((3-methoxyestra-1,3,5(10)-trien-17-yl)amino)hexyl)-1H-pyrrole-2,5-dione affects ATP biosynthetic process] which affects the abundance of inositol pentaphosphate analog, in Pancreas, Insulin-Secreting Cells, Cell Line (PMID 29042286)
